Iron metabolism in the crosstalk between cancer cells and macrophages or neutrophils
Iron Metabolism in the Tumor Microenvironment: Contributions of Innate Immune Cells. Wei Liang, et al. Front Immunol. 2020;11:626812. PMC7928394, F1

Iron metabolism in the crosstalk between cancer cells and macrophages or neutrophils. Proinflammatory cytokines and Toll-like receptor (TLR) agonists induce activation of Stat1, NF-κB and C/EBPβ in macrophages, resulting in upregulation of hepcidin and inhibition of ferroportin. In parallel, engagement of TLRs further inhibits ferroportin expression. Reduced ferroportin levels in macrophages limit iron transport from macrophages to cancer cells. IL-10 activates the Jak/Stat3 signaling pathway and upregulates expression of lipocalin-2 in macrophages. Lipocalin-2 released from macrophages can bind to its receptor in cancer cells and in macrophages to stimulate cancer cell growth and M2 polarization, respectively. Lipocalin-2 can also induce VEGFC expression, resulting in promotion of lymphangiogenesis and cancer metastasis. Moreover, macrophage-secreted ferritin directly stimulates cancer cell growth. TLR engagement induces activation of NF-κB and hepcidin expression in neutrophils. GM-CSF, produced by metastatic tumor cells, induces activation of the Jak/Stat5β signaling pathway and transferrin synthesis in neutrophils. Neutrophil-derived transferrin can promote growth of metastatic tumor cells. In addition, lipocalin-2 released by neutrophils induces activation of Src family kinases (SFK) in prostate cancer cells and enhances cancer cell migration and metastasis.

Possible Homo sapiens genes, matched automatically to the figure's text: TNF, IFNB1, STAT1, TLR1, TLR3, TLR4, TLR5, TLR6, TLR8, TLR9, TLR2, TLR7, TLR10, IL10, TFRC, CSF2
